oxidized-L-alpha-1-palmitoyl-2-arachidonoyl-sn-glycero-3-phosphorylcholine
Bubalus bubalis, Comparative Toxicogenomics Database, MeSH C472349

Interactions in context:
- oxidized-L-alpha-1-palmitoyl-2-arachidonoyl-sn-glycero-3-phosphorylcholine inhibits the reaction [Lipopolysaccharides promotes the reaction [CEBPB protein binds to CYP19A1 promoter]] (PMID 28412504)
- oxidized-L-alpha-1-palmitoyl-2-arachidonoyl-sn-glycero-3-phosphorylcholine inhibits the reaction [Lipopolysaccharides results in increased expression of and affects the localization of CEBPB protein] (PMID 28412504)
- oxidized-L-alpha-1-palmitoyl-2-arachidonoyl-sn-glycero-3-phosphorylcholine inhibits the reaction [Lipopolysaccharides results in decreased expression of CYP19A1 mRNA] (PMID 28412504)

Effects on cell and tissue processes:
- oxidized-L-alpha-1-palmitoyl-2-arachidonoyl-sn-glycero-3-phosphorylcholine inhibits the reaction [Lipopolysaccharides results in decreased positive regulation of estrogen biosynthetic process], in Granulosa Cells, Cells, Cultured (PMID 28412504)
- oxidized-L-alpha-1-palmitoyl-2-arachidonoyl-sn-glycero-3-phosphorylcholine inhibits the reaction [[Lipopolysaccharides results in decreased positive regulation of estrogen biosynthetic process] which results in decreased abundance of Estradiol], in Granulosa Cells, Cells, Cultured (PMID 28412504)
- oxidized-L-alpha-1-palmitoyl-2-arachidonoyl-sn-glycero-3-phosphorylcholine inhibits the reaction [Lipopolysaccharides results in increased positive regulation of protein import into nucleus], in Granulosa Cells, Cells, Cultured (PMID 28412504)
- oxidized-L-alpha-1-palmitoyl-2-arachidonoyl-sn-glycero-3-phosphorylcholine inhibits the reaction [[Lipopolysaccharides results in increased positive regulation of protein import into nucleus] which affects the localization of CEBPB protein], in Granulosa Cells, Cells, Cultured (PMID 28412504)
